Constructions of PGAP/NEO-xylA/xylB/talB/tktA
Use of a Tn5-based transposon system to create a cost-effective Zymomonas mobilis for ethanol production from lignocelluloses. Xi Zhang, et al. Microb Cell Fact. 2013;12:41-41. PMC3668280, Figure 9

Constructions of PGAP/NEO-xylA/xylB/talB/tktA. A fusion promoter was cloned to facilitate the higher level expression of genes under its control. The xylA/xylB and the talB/tktA operons were used to add a metabolic pathway to utilize xylose to produce ethanol.

Possible Homo sapiens genes, matched automatically to the figure's text: ENO4, XYLB, ENO1, RASA1, ENO3, ENO2
